Towards a ‘systems’ level understanding of the nervous system and its disorders
Towards a ‘systems’ level understanding of the nervous system and its disorders. Irfan A. Qureshi, et al. Trends Neurosci. ;36(11):10.1016/j.tins.2013.07.003. PMC3818389, Figure 2

(a) Immune surveillance: astrocytes (AS, blue), microglia (MG, purple) and neurons (N, blue) are components of the innate immune system of the brain (blue, purple) that modulate acquired immune responses (red) by promoting death of activated T cells through Fas/Fas ligand (FasL) interactions, death or conversion of T cells to TH2 cells through indoleamine 2, 3-dioxygenase (IDO) biochemical reactions and co-inhibitory ligand (B7-H1) mediated actions, respectively, and/or conversion of naïve T cells to T regulatory cells (Tregs) through transforming growth factor-β (TGF-β) signaling. Bioenergetics: Within the complex cellular ecosystem of mitochondria (yellow), amino acids, glucose and lipids are metabolized directly and via metabolic intermediates through the tricarboxylic (TCA) cycle and the fatty acid (FA) β-oxidation cascade. NAD+/NADH are involved in mediating a spectrum of interrelated processes including energy homeostasis and immunological functions. Reducing equivalents generated by the Krebs cycle and by the β-oxidation pathway are subsequently shuttled through the electron transport chain to generate energy through a tripartite series of energy-generating and - conserving reactions. Within this energy cascade, adenosine monophosphate (AMP) gives rise to AMP-activated protein kinase (AMPK) and this factor, in turn, phosphorylates and activates both peroxisome proliferation-activated receptor gamma co-activation-1-beta (PGC-1α) and cryptochrome (CRY), thereby linking components of mitochondrial biogenesis (mitochondrial DNA [mtDNA]) and function, through the mediation of specific co-factors (nuclear respiratory factor ½ [NRF1/2], estrogen-related receptor [ERR], retinoid X receptor [RXR], peroxisome proliferation-activated receptor gamma [PPARγ]), with the circadian pacemaker (brown), respectively. Gut microbiome: Within the gastrointestinal system (green), immunological (red), endocrine and neuronal afferent signals respond to commensal bacteria and infectious pathogens, nutrient signals and gut-associated stimuli and these cues are transmitted to the peripheral and central nervous systems (blue) and non-neural organ systems. Dendritic cells (DC) sample commensal bacteria and nutrient signals through luminal sensing and convey their signals to adjacent Peyer’s patches where associated dendritic cells (pDC), B cells and Tregs interact to generate appropriate degrees of tolerance and protective immunological reactions that are disseminated through humoral mechanisms. Specific forms of gut-associated signals are conveyed through spinal afferents and extrinsic vagus afferents to spinal cord and brainstem regions. Multimodal gastrointestinal cues can activate networks of enteric, myenteric, spinal and vagal afferent nervous system elements. A spectrum of diverse immune-associated molecules, feeding peptides, neuropeptides and additional hormonal cues are released by immune cells within Peyer’s patches and the gut epithelium to activate corresponding receptors on spinal and vagal afferents and related signals are also released from enteroendocrine cells (EE cells) in response to luminal antigens, toxins and nutrients through humoral/circumferential organ and receptor-mediated paracrine mechanisms, respectively. Moreover, enterochromaffin (EC cells) convey complementary gut-related signals to enteric nervous system circuits and via vagal efferents to the brainstem. (b) Representation of how the levels of key nervous system processes dynamically evolve over time and are mediated by the interplay of signals (color bars) derived not only from brain (blue) but also from immune surveillance (red), bioenergetic (yellow) and circadian (brown) processes and diverse gut-associated cues (green).
